Curated chemical-gene interactions, Comparative Toxicogenomics Database
Organism: Sus scrofa

The compound results in increased activity of protein:
- AOC1 (PMID 16842785)

Effects on cell and tissue processes:
- the compound inhibits the reaction [[Guanosine Triphosphate co-treated with Egtazic Acid] results in increased microtubule polymerization], in Brain, Microtubules (PMID 24853401)
- Paclitaxel inhibits the reaction [the compound inhibits the reaction [[Guanosine Triphosphate co-treated with Egtazic Acid] results in increased microtubule polymerization]], in Brain, Microtubules (PMID 24853401)

Compound: cupric chloride (MeSH C029892)
